Curated chemical-gene interactions, Comparative Toxicogenomics Database
Organism: Danio rerio

Effects on cell and tissue processes:
- [[chromic chloride results in increased abundance of Chromium] which affects purine nucleotide metabolic process] which results in increased abundance of the compound, in Embryo, Nonmammalian (PMID 36727205)
- [[Potassium Dichromate results in increased abundance of Chromium] which affects purine nucleotide metabolic process] which results in increased abundance of the compound, in Embryo, Nonmammalian (PMID 36727205)

Compound: NADP (MeSH D009249)
